SynGO synapse annotation of Podxl
GO-CAM causal activity model. Organism: Mus musculus.
Rationale: Podocalyxin (PODXL) is a transmembrane protein originally detected in kidney podocytes. The present study shows its appearance at presynaptic terminals opposing dendritic spines in the hippocampus by immunogold localization (Fig. 5).. Experimental description: Post-embedding immunocytochemistry: OF1 adult mice (n= 2) were perfused... (p. 13)
Gene products: Podxl

Annotated activities:
1. activity of Podxl [PMID 20706633]
   occurs in: presynaptic membrane (part of glutamatergic synapse (part of hippocampal formation)) [PMID 20706633]